Pathway figure: Multiple ERK scaffold regulate growth factor and adhesion signaling
Paper: Scaffold mediated regulation of MAPK signaling and cytoskeletal dynamics: A perspective. Ashok K. Pullikuth, et al. Cell Signal. ;19(8):1621-1632. PMC2233890, Fig. 4
Automatic matches of the figure's words to Homo sapiens gene names (unchecked): CDC42, PEA15, ELK1, ARF1, ARF3, ARF6, ARF5

Caption: Multiple ERK scaffold regulate growth factor and adhesion signaling. A). GPCR mediated MAPK activation is regulated by arrestin and MORG. KSR is constitutively localized to the cytoplasm and to a tubulo-vesicular recycling compartment. Pathway activation promotes membrane recruitment of KSR-MEK-ERK where the module is activated by membrane bound Raf. MP1/p14 is required for the late phase of growth factor signaling on late endosomes. B). IQGAP, an actin binding protein retains Cdc42 and Rac in their GTP bound states. MEK and ERK bound to IQGAP may be targeted to growing tips of microtubules through IQGAP interaction with CLIP170 (a +TIP). C). GRK interacting GITs regulate signaling from GPCRs and integrins. GITs possess GAP activity towards membrane traffic regulators, ARFs. The multimeric interaction of GITs couple MEK and ERK to membrane trafficking steps through the GAP functions of GIT. EV, endocytic vesicles, EE, RE and LE refer to early, recycling and late endosomes, respectively.
